Glycerophospholipid metabolism in Wigglesworthia glossinidia brevipalpis

Class: Membrane lipid metabolism

Member: Glycerol-3-phosphate dehydrogenase [NAD(P)+], gene gpsA (WIGBR5390), UniProt Q8D216, EC 1.1.1.94
  dihydroxyacetone phosphate + NADH + H(+) => sn-glycerol 3-phosphate + NAD(+) [RHEA:11092]
  dihydroxyacetone phosphate + NADPH + H(+) => sn-glycerol 3-phosphate + NADP(+) [RHEA:11096]
  Location: Cytoplasm
  Function: Catalyzes the reduction of the glycolytic intermediate dihydroxyacetone phosphate (DHAP) to sn-glycerol 3-phosphate (G3P), the key precursor for phospholipid synthesis.
  Evidence for the pathway: by sequence model
